Organism: Bos taurus (Bovine)

Sub-pathway: geranylgeranyl diphosphate from farnesyl diphosphate and isopentenyl diphosphate
Step 1 of 1: Geranylgeranyl pyrophosphate synthase, gene GGPS1, UniProt P56966, EC 2.5.1.-, 2.5.1.1, 2.5.1.29, 2.5.1.10
  isopentenyl diphosphate + dimethylallyl diphosphate = (2E)-geranyl diphosphate + diphosphate [RHEA:22408]
  isopentenyl diphosphate + (2E)-geranyl diphosphate = (2E,6E)-farnesyl diphosphate + diphosphate [RHEA:19361]
  isopentenyl diphosphate + (2E,6E)-farnesyl diphosphate = (2E,6E,10E)-geranylgeranyl diphosphate + diphosphate [RHEA:17653]
  Cofactors: Mg(2+)
  Location: Cytoplasm. Cytoplasm, perinuclear region. Cytoplasm, myofibril, sarcomere, Z line
  Function: Catalyzes the trans-addition of the three molecules of IPP onto DMAPP to form geranylgeranyl pyrophosphate, an important precursor of carotenoids and geranylated proteins.

Pathway: geranylgeranyl diphosphate biosynthesis (isoprenoid biosynthesis) in Bos taurus (Bovine).
